Curated chemical-gene interactions, Comparative Toxicogenomics Database
Organism: Oryctolagus cuniculus

Effects on cell and tissue processes:
- [Dexamethasone results in increased androgen metabolic process] which results in increased chemical synthesis of the compound, in Lacrimal Apparatus (PMID 16303967)

Compound: 16-hydroxytestosterone (MeSH C045261)
